A drug

## Properties
Formula: C11H22BN3O5
Exact mass: 287.1653
Mol weight: 287.12

## Efficacy
Antineoplastic, Arginase inhibitor

## Targets
ARG1

This drug is Numidargistat (USAN/INN).
KEGG drug D11792

## Classification
Target-based classification of drugs > Enzymes > Hydrolases (EC3) > Arginase > ARG1

## Comment
Treatment of solid tumors and hematologic malignancies

## Cross-references
CAS: 2095732-06-0
PubChem: 405226658
ChEBI: 195556
